MNXR161225: Phospholipid: diacylglycerol acyltransferase (16:1(9Z)/20:4(5Z,8Z,11Z,14Z)/16:0)

Reaction: 1,2-Diacyl-sn-glycerol(16:1(9Z)/20:4(5Z,8Z,11Z,14Z)) (MNXM1091528) + Phosphatidylethanolamine(22:6(4Z,7Z,10Z,13Z,16Z,19Z)/16:0) (MNXM1093912) = 1-22:6(4Z,7Z,10Z,13Z,16Z,19Z)-2-lysophosphatidylethanolamine (MNXM1091658) + Triacylglycerol (16:1(9Z)/20:4(5Z,8Z,11Z,14Z)/16:0) (MNXM1094199)
Not balanced or not checked.

The same reaction in each source database:
- BiGG PLDAGAT_HDE_ARA_PALM_PE_15_c (Phospholipid: diacylglycerol acyltransferase (16:1(9Z)/20:4(5Z,8Z,11Z,14Z)/16:0)): 1-22:6(4Z,7Z,10Z,13Z,16Z,19Z)-2-lysophosphatidylethanolamine + Triacylglycerol (16:1(9Z)/20:4(5Z,8Z,11Z,14Z)/16:0) = 1,2-Diacyl-sn-glycerol(16:1(9Z)/20:4(5Z,8Z,11Z,14Z)) + Phosphatidylethanolamine(22:6(4Z,7Z,10Z,13Z,16Z,19Z)/16:0)
